Fgfr3 (MGI:MGI:95524)
GO-CAM causal activity model. Organism: Mus musculus.

Annotated activities:
- Fgfr3 has fibroblast growth factor binding [GO_REF:0000008]
- Fgfr3 has fibroblast growth factor receptor activity; occurs in chondrocyte [PMID 14699054]
- Fgfr3 acts causally upstream of or within negative regulation of transcription by RNA polymerase II (occurs in cartilage; input Bmp4) [PMID 9811582]
- Fgfr3 acts causally upstream of or within cell differentiation (occurs in organ of Corti; results in acquisition of features of Deiter's cell) [PMID 17557302]
- Fgfr3 acts causally upstream of or within positive regulation of bone mineralization [PMID 20053668]
- Fgfr3 acts causally upstream of or within regulation of osteoclast differentiation [PMID 20053668]
- Fgfr3 acts causally upstream of or within positive regulation of peptidyl-tyrosine phosphorylation [PMID 14699054]
- Fgfr3 acts causally upstream of or within epithelial cell fate commitment (occurs in small intestine; results in commitment to paneth cell) [PMID 19407216]
- Fgfr3 acts causally upstream of or within negative regulation of epithelial cell proliferation [GO_REF:0000008]
- Fgfr3 acts causally upstream of or within negative regulation of cell population proliferation [PMID 15708559, PMID 18455718]
- Fgfr3 acts causally upstream of or within regulation of ossification [PMID 20053668]
- Fgfr3 acts causally upstream of or within positive regulation of MAPKKK cascade by fibroblast growth factor receptor signaling pathway [PMID 18187602]
- Fgfr3 acts causally upstream of or within negative regulation of transcription by RNA polymerase II (occurs in cartilage; input Ihh) [PMID 9811582]
- Fgfr3 acts causally upstream of or within negative regulation of mitotic nuclear division [PMID 18455718]
- Fgfr3 acts causally upstream of or within lens morphogenesis in camera-type eye [PMID 11290300]
- Fgfr3 acts causally upstream of or within negative regulation of transcription by RNA polymerase II (occurs in cartilage; input Pth1r) [PMID 9811582]
- Fgfr3 acts causally upstream of or within oligodendrocyte development (occurs in brain; results in development of oligodendrocyte) [PMID 12574417]
- Fgfr3 acts causally upstream of or within regulation of bone remodeling [PMID 20053668]
- Fgfr3 acts causally upstream of or within negative regulation of astrocyte differentiation [PMID 12574417]
- Fgfr3 acts causally upstream of or within fibroblast growth factor receptor signaling pathway (occurs in chondrocyte) [PMID 14699054]
- Fgfr3 acts causally upstream of or within cell differentiation (occurs in organ of Corti; results in acquisition of features of pillar cell) [PMID 12417662, PMID 17557302]
- Fgfr3 acts causally upstream of or within positive regulation of endothelial cell proliferation [PMID 16291864]
- Fgfr3 acts causally upstream of or within lens fiber cell development (occurs in eye; results in development of primary lens fiber) [PMID 18455718]
- Fgfr3 acts causally upstream of or within cartilage development [PMID 15781473]
- Fgfr3 acts causally upstream of or within negative regulation of cell differentiation (occurs in organ of Corti) [PMID 17117437]
- Fgfr3 acts causally upstream of or within negative regulation of smoothened signaling pathway [PMID 9811582]
- Fgfr3 acts causally upstream of or within positive regulation of neuron apoptotic process (occurs in cerebral cortex) [PMID 15708559]
- Fgfr3 acts causally upstream of or within negative regulation of transcription by RNA polymerase II (occurs in epiphyseal plate; input Ihh) [PMID 9811582]
- Fgfr3 acts causally upstream of or within bone morphogenesis [PMID 19407216]
- Fgfr3 acts causally upstream of or within inner ear receptor cell differentiation (occurs in organ of Corti; results in acquisition of features of auditory hair cell) [PMID 17117437]
- Fgfr3 acts causally upstream of or within somatic stem cell population maintenance (occurs in small intestine crypt of lieberkuhn; acts on population of somatic stem cell) [PMID 19407216]
- Fgfr3 acts causally upstream of or within ERK1 and ERK2 cascade [PMID 20053668]
- Fgfr3 acts causally upstream of or within negative regulation of epithelial cell proliferation (occurs in lens) [PMID 11290300]
- Fgfr3 acts causally upstream of or within alveolar secondary septum development (results in development of alveolar septum) [PMID 9716527]
- Fgfr3 acts causally upstream of or within bone trabecula morphogenesis [PMID 20053668]
- Fgfr3 acts causally upstream of or within positive regulation of MAPK cascade [GO_REF:0000008, PMID 11290300]
- Fgfr3 acts causally upstream of or within negative regulation of epithelial cell proliferation (occurs in pancreas) [PMID 17192470]
- Fgfr3 acts causally upstream of or within fibroblast growth factor receptor signaling pathway (occurs in future arm mesenchyme; occurs in mesenchymal stem cell) [PMID 15781473]
- Fgfr3 acts causally upstream of or within negative regulation of gene expression [PMID 20053668]
- Fgfr3 acts causally upstream of or within negative regulation of transcription by RNA polymerase II (occurs in epiphyseal plate; input Bmp4) [PMID 9811582]
- Fgfr3 acts causally upstream of or within inner ear receptor cell differentiation (occurs in cochlea; results in acquisition of features of cochlear outer hair cell) [PMID 17555714]
- Fgfr3 acts causally upstream of or within forebrain development (results in development of cerebral cortex) [PMID 15708559]
- Fgfr3 acts causally upstream of or within morphogenesis of an epithelium [PMID 17117437]
- Fgfr3 acts causally upstream of or within positive regulation of MAPK cascade (occurs in chondrocyte) [PMID 14699054]
- Fgfr3 acts causally upstream of or within fibroblast growth factor receptor signaling pathway [PMID 18187602]
- Fgfr3 acts causally upstream of or within inner ear development (results in development of organ of Corti) [PMID 17117437]
- Fgfr3 acts causally upstream of or within positive regulation of canonical Wnt signaling pathway [PMID 19407216]
- Fgfr3 acts causally upstream of or within positive regulation of protein ubiquitination [PMID 14699054]
- Fgfr3 acts causally upstream of or within cochlea development (results in development of organ of Corti) [PMID 17557302]
- Fgfr3 acts causally upstream of or within p38MAPK cascade [PMID 20053668]
- Fgfr3 acts causally upstream of or within regulation of collagen metabolic process [PMID 20053668]
- Fgfr3 acts causally upstream of or within substantia nigra development (results in development of substantia nigra) [PMID 17234579]
- Fgfr3 acts causally upstream of or within digestive tract morphogenesis [PMID 19407216]
- Fgfr3 acts causally upstream of or within bone development [PMID 20053668]
- Fgfr3 acts causally upstream of or within negative regulation of transcription by RNA polymerase II (occurs in epiphyseal plate; input Pth1r) [PMID 9811582]
- Fgfr3 acts causally upstream of or within cell differentiation (occurs in organ of Corti; results in acquisition of features of cochlear outer hair cell) [PMID 17557302]
- Fgfr3 acts causally upstream of or within axonogenesis involved in innervation (occurs in neuron; occurs in cochlea) [PMID 17557302]
- Fgfr3 acts causally upstream of or within positive regulation of cell population proliferation [PMID 18187602]
- Fgfr3 acts causally upstream of or within central nervous system myelination (occurs in brain) [PMID 12574417]
- Fgfr3 acts causally upstream of or within positive regulation of cell proliferation in bone marrow [PMID 20053668]
- Fgfr3 acts causally upstream of or within response to axon injury [PMID 16009496]
- Fgfr3 has protein binding; input Kl [PMID 16436388]
Other statements:
- Fgfr3 (located in cytoplasmic side of plasma membrane) [PMID 14699054]
- Fgfr3 (located in lysosome (part of chondrocyte)) [PMID 14699054]
- Fgfr3 (located in perinuclear region of cytoplasm) [PMID 14699054]